MNXR105959: Amino Acid-Polyamine-Organocation (APC)

Reaction: L-histidine [side 1] + L-proline [side 2] = L-histidine [side 2] + L-proline [side 1]
Mass and charge balanced. Transport between compartments.
Compounds:
- L-histidine (MNXM1107769; chebi:57595), C6H9N3O2, charge 0, SMILES [NH3+][C@@H](CC1=CNC=N1)C(=O)[O-]
- L-proline (MNXM114; chebi:60039), C5H9NO2, charge 0, SMILES O=C([O-])[C@@H]1CCC[NH2+]1
EC numbers: 2.A.3.8.15

The same reaction in each source database:
- BiGG r2050 (Amino Acid-Polyamine-Organocation (APC)): L-Histidine [cytosol] + L-Proline [extracellular] = L-Proline [cytosol] + L-Histidine [extracellular]
- VMH r2050: L-histidine [extracellular] + L-proline [cytosol] => L-histidine [cytosol] + L-proline [extracellular]
